CPLX2: innate immunity interactions
Curated in InnateDB. Organism: Homo sapiens.

APP physically associates with CPLX2 (physical association). protein array, PMID 21832049